Organism: Saccharomyces cerevisiae S288C
Source: YHTP2008, clusters from affinity purification and mass spectrometry

Subunits:
1. GNA1
2. NUM1

Complex: High-throughput cluster 226